Revealing insect herbivory-induced phenolamide metabolism: from single genes to metabolic network plasticity analysis
Revealing insect herbivory-induced phenolamide metabolism: from single genes to metabolic network plasticity analysis. Emmanuel Gaquerel, et al. Plant J. ;79(4):679-692. PMC5140026, Figure 4

MAPK signaling and interactions among other hormonal signaling networks shape the amplitude of the jasmonate bursts and downstream signaling. The role of ethylene in cross-regulating polyamine metabolism has yet to be rigorously investigated. Specific JAZ proteins inhibiting MYB8 transcription are not yet known. MYB8 regulates induced changes in the core phenylpropanoid pathway and DH29, CV86, AT1 and yet unknown phenolamide-forming N-acyltransferases.
